One subsystem of OptFlux repository model iCM925, a genome-scale metabolic model of an organism that the file does not name: 1 reaction and 1 gene.

reaction | equation | compartment | EC | gene rule | PMID
Phosphogluconate dehydrogenase | 6pgc + nadp => co2 + nadph + ru5p-D | cytoplasm | 1.1.1.351, 1.1.1.44 | Cbei_2192 | -

Subsystem: Glutathione metabolism /// Pentose phosphate pathway